DIMBOA-glucoside biosynthesis

2 reactions in ModelSEED biochemistry, ordered through shared intermediates.

1. DIBOA-glucoside dioxygenase (rxn24194): O2 + 2-Oxoglutarate + (2R)-4-hydroxy-3-oxo-3,4-dihydro-2H-1,4-benzoxazin-2-yl beta-D-glucopyranoside => CO2 + Succinate + (2R)-4,7-dihydroxy-3-oxo-3,4-dihydro-2H-1,4-benzoxazin-2-yl beta-D-glucopyranoside. EC 1.14.11.59, 1.14.20.2
2. 2,4,7-trihydroxy-1,4-benzoxazin-3-one-glucoside 7-O-methyltransferase (rxn24195): S-Adenosyl-L-methionine + (2R)-4,7-dihydroxy-3-oxo-3,4-dihydro-2H-1,4-benzoxazin-2-yl beta-D-glucopyranoside <=> S-Adenosyl-homocysteine + H+ + (2R)-4-hydroxy-7-methoxy-3-oxo-3,4-dihydro-2H-1,4-benzoxazin-2-yl beta-D-glucopyranoside. EC 2.1.1.241

Classes: Secondary Metabolite Biosynthesis

Contained in: superpathway of benzoxazinoid glucosides biosynthesis